SMIM11 (family with sequence similarity 165, member B)
Signalling relations curated in SPIKE. Organism: Homo sapiens.

Interacts with: TMBIM4 (Y2H) [PMID 17145710, 17353931]